Benzbromarone
Cavia porcellus, Comparative Toxicogenomics Database, MeSH D001553

Interactions in context:
- Benzbromarone inhibits the reaction [[KNG1 protein results in increased activity of BDKRB2 protein] which results in increased secretion of Adenosine Triphosphate] (PMID 20135098)
- Benzbromarone inhibits the reaction [TAC1 protein results in increased secretion of Adenosine Triphosphate] (PMID 20736509)
